Automatic matches of the figure's words to Homo sapiens gene names (unchecked): IL15RA, IL2, IL15, IL7R, LCK, FYN, ZAP70, ADAM17, FOXO1, MTOR, KLF2, CCR7
Automatic matches of the figure's words to Mus musculus gene names (unchecked): Il2, Il15, Il7r, Lck, Fyn, Zap70, Adam17, Foxo1, Mtor, Klf2, Ccr7

Caption: Model of CD62L regulation by T-cell receptor (TCR) stimulation and γc-cytokines. Antigen-specific CD8+ T cells are activated following engagement of the TCR with cognate peptide antigen presented in the context of major histocompatibility complex (MHC)-I. This leads to the activation of numerous signaling molecules, including the p110δ subunit of phosphatidylinositol-3-kinase (PI[3]K). This leads to activation of Erk1/2, which will then phosphorylate the TACE/Adam17 protease. Following phosphorylation the TACE/Adam17 protease will translocate to the cell membrane where it can cleave CD62L from the cell surface. This results in the transient early downregulation of CD62L. More sustained modulation of CD62L expression occurs at the genetic level and appears to be regulated, at least in part, by the γc-cytokines IL-2 and IL-15. IL-2 strongly activates the p110δ subunit of PI(3)K that will subsequently activate the mammalian target of rapamycin (mTOR) complex, while IL-15 only weakly activates this pathway. mTOR then regulates Klf2 activity, which is known to enhance the expression of CD62L, CCR7, and S1P1.
Paper: Memory CD8+ T cell differentiation. Joshua J. Obar, et al. Ann N Y Acad Sci. ;1183:251-266. PMC2836783, F2
Pathway figure: CD62L regulation by T-cell receptor (TCR) stimulation and Gc-cytokines
